Compound: Lactaroviolin
KEGG compound C09696

Properties
- Formula: C15H14O
- Exact mass: 210.1045
- Mol weight: 210.27

Cross-references
- CAS: 85-33-6
- PubChem: 11886
- ChEBI: 6350
- KNApSAcK: C00003159
- NIKKAJI: J4.915H
